Pathway figure: Cell signaling pathways activated in osteogenesis and angiogenesis models: Wingless-related integration site (Wnt) pathway, bone morphogenetic protein (BMP) pathway, and fibroblast growth factor (FGF)/platelet-derived growth factor (PDGF) pathway
Paper: Comprehensive In Vitro Testing of Calcium Phosphate-Based Bioceramics with Orthopedic and Dentistry Applications. Radu Albulescu, et al. Materials (Basel). 2019 Nov;12(22):3704. PMC6888321, F3
Text mining of the figure suggests these Homo sapiens genes: CAPS, CTNNB1, SMAD5, SMAD1, PDK1, RUNX2, SCUBE3

Caption: Cell signaling pathways activated in osteogenesis and angiogenesis models: Wingless-related integration site (Wnt) pathway, bone morphogenetic protein (BMP) pathway, and fibroblast growth factor (FGF)/platelet-derived growth factor (PDGF) pathway. Runt-related transcription factor 2 (RUNX2) is a major hub where all these pathways merge and cross-talk to guide the differentiation of bone and new vessels. Abbreviations: mitogen-activated protein kinase (MAPK), phosphatidylinositol 3-kinase (PI3K), osteocalcin (OCP), alkaline phosphatase (ALP), Osterix (Osx), BSP- Bone sialoprotein, BAP 1-BRCA1 associated protein-1, COL II- Collagen type II, SCUBE 3-Signal peptide-CUB-EGF-like domain-containing protein 3.
